A compound

Properties:
  Formula: C6H8N2O2R2

Reactions:
  this compound <=> Peptidylproline (omega=0) (R04273, EC 5.2.1.8)

Name of this compound: Peptidylproline (omega=180)
KEGG compound C03798

Comment:
  Generic compound in reaction hierarchy

Cross-references:
  PubChem: 6547
  ChEBI: 15701
